Curated chemical-gene interactions, Comparative Toxicogenomics Database
Organism: Homo sapiens

Effects on cell and tissue processes:
- the compound results in decreased cellular response to toxic substance (PMID 9542480)
- the compound results in increased regulation of blood pressure, in Cardiovascular System (PMID 9542480)

Compound: avitriptan (MeSH C103231)
